Curated chemical-gene interactions, Comparative Toxicogenomics Database
Organism: Danio rerio

The compound results in increased expression of mRNA:
- vtg1, vtg2 (PMID 33352482)

Compound: diofenolan (MeSH C471807)
